Gluconeogenesis in Azoarcus olearius

Class: Carbohydrate biosynthesis

Member: Fructose-1,6-bisphosphatase class 1, gene fbp (azo0968), UniProt A1K430, EC 3.1.3.11
  beta-D-fructose 1,6-bisphosphate + H2O = beta-D-fructose 6-phosphate + phosphate [RHEA:11064]
  Cofactors: Mg(2+)
  Location: Cytoplasm
  Evidence for the pathway: by sequence model
Member: Triosephosphate isomerase, gene tpiA (azo1394), UniProt A1K5A6, EC 5.3.1.1
  D-glyceraldehyde 3-phosphate = dihydroxyacetone phosphate [RHEA:18585]
  Location: Cytoplasm
  Function: Involved in the gluconeogenesis. Catalyzes stereospecifically the conversion of dihydroxyacetone phosphate (DHAP) to D-glyceraldehyde-3-phosphate (G3P).
  Evidence for the pathway: by sequence model
